tnnt2d (ZFIN:ZDB-GENE-050626-97)
GO-CAM causal activity model. Organism: Danio rerio.

Annotated activities:
- tnnt2d acts causally upstream of or within sarcomere organization [PMID 21245197]